BioModels BIOMD0000000206: Wolf2000_Glycolytic_Oscillations

Organism: Saccharomyces cerevisiae
Publication: PMID 10692304
Annotated as: GO:0006096, KEGG sce00010

Model reproduces the dynamics of ATP and NADH as depicted in Fig 4 of the paper. Model successfully tested on Jarnac and MathSBML.

Compartments: compartment (size 1)

Species
- Glucose: symbol s1; initial 1; CHEBI:17234; KEGG C00293
- ATP: symbol at; initial 2; CHEBI:15422; KEGG C00002
- F16P: symbol s2; initial 5; CHEBI:16905; KEGG C05378
- Triose_Gly3Phos_DHAP: symbol s3; initial 0.6; CHEBI:16108; CHEBI:29052; KEGG C00111; KEGG C00118
- NAD: symbol na; initial 0.6; CHEBI:15846; KEGG C00003
- 3PG: symbol s4; initial 0.7; CHEBI:17794; KEGG C00197
- Pyruvate: symbol s5; initial 8; KEGG C00022; CHEBI:32816; CHEBI:15361
- Acetaldehyde: symbol s6; initial 0.08; CHEBI:15343; KEGG C00084
- extracellular acetaldehyde: symbol s6o; initial 0.02; CHEBI:15343; KEGG C00084

Reactions
1. v1: Glucose + 2 ATP <=> F16P
   rate = compartment * k1 * s1 * at / (1 + (at / ki)^n)
   KEGG R00756, KEGG R00299, EC 2.7.1.11, EC 5.3.1.9
2. v2: F16P <=> 2 Triose_Gly3Phos_DHAP
   rate = compartment * k2 * s2
   EC 4.1.2.13, KEGG R01070
3. v3: Triose_Gly3Phos_DHAP + NAD <=> 3PG + ATP
   rate = compartment * (k31 * k32 * s3 * na * (atot - at) - k33 * k34 * s4 * at * (ntot - na)) / (k33 * (ntot - na) + k32 * (atot - at))
   EC 2.7.2.3, EC 1.2.1.12
4. v4: 3PG <=> Pyruvate + ATP
   rate = compartment * k4 * s4 * (atot - at)
   KEGG R00658, KEGG R00200, EC 2.7.1.40
5. v5: Pyruvate <=> Acetaldehyde
   rate = compartment * k5 * s5
   EC 4.1.1.1, KEGG R00224
6. v7: ATP => (nothing)
   rate = compartment * k7 * at
   GO:0006754
7. v8: Triose_Gly3Phos_DHAP <=> NAD
   rate = compartment * k8 * s3 * (ntot - na)
   KEGG R05679
8. v9: extracellular acetaldehyde => (nothing)
   rate = compartment * k9 * s6o
   GO:0046187
9. v10: Acetaldehyde <=> 0.1 extracellular acetaldehyde
   rate = compartment * k10 * (s6 - s6o)
10. v6: Acetaldehyde <=> NAD
   rate = compartment * k6 * s6 * (ntot - na)
   EC 1.1.1.71, KEGG R00754
11. v0: (nothing) => Glucose
   rate = compartment * k0
   GO:0046323

Parameters
k0 = 50 mM min 1; k1 = 550 mM 1 min 1; k2 = 9.8 min 1; k31 = 323.8 mM 1 min 1; k33 = 57823.1 mM 1 min 1; k32 = 76411.1 mM 1 min 1; k34 = 23.7 mM 1 min 1; k4 = 80 mM 1 min 1; k5 = 9.7 min 1; k6 = 2000 mM 1 min 1; k7 = 28 min 1; k8 = 85.7 mM 1 min 1
k9 = 80 min 1; k10 = 375 min 1; atot = 4 mM; ntot = 1 mM; n = 4; ki = 1 mM